Relations of Homo sapiens SCN7A in Comparative Toxicogenomics Database, through Pathway Commons
Gene-to-gene relations here were derived automatically, often by joining two papers through a shared chemical. They need not mean that one gene acts on the other.

SCN7A has its expression controlled by NOG [PMID 27188386].
SCN7A is affected by Arsenic Trioxide [PMID 26705709]; CGP 52608 [PMID 28238834]; aflatoxin B1 [PMID 27153756]; benzo[a]pyrene [PMID 27901495]; bisphenol A [PMID 31601247]; clothianidin [PMID 31626844]; dorsomorphin [PMID 27188386]; doxorubicin [PMID 29803840]; fulvestrant [PMID 31601247]; methylmercury chloride [PMID 28001369]; nickel atom [PMID 24768652, 25583101]; niclosamide [PMID 36318118]; p-chloromercuribenzoic acid [PMID 26272509, 27188386]; panobinostat [PMID 26272509, 27188386]; phenylmercury acetate [PMID 26272509, 27188386]; trichostatin A [PMID 26705709]; valproic acid [PMID 19101580].
SCN7A is in a complex with RORA.